Caption: Effects on IDO activity on immune responses. IDO is expressed by various cells of the immune system in response to activation by inflammatory markers such as IFNs, ILs, TNFs, PGs and LPS. By decreasing the amount of available Trp IDO activates the GCN2 stress-kinase pathway leading to T cell anergy and cell cycle arrest, inhibits the mTOR pathway thus diminishing T cell proliferation. By increasing KP metabolite concentrations IDO also contributes to the apoptosis of effector T cells and promotes the formation of T cells of the regulatory subtype. Via these mechanisms IDO might exert profound effects on both systemic and local immune responses. Abbreviations: IFNs: interferons; Ils: interleukins; TNFs: tumor necrosis factors; PGs: prostaglandines; LPS: lipopolysaccharide; DC: dendritic cell; IDO: indoleamine 2,3-dioxygenase; Trp: tryptophan; KP: kynurenine pathway; mTOR: mammalian target of rapamycin.
Paper: Immunomodulatory Effects of Genetic Alterations Affecting the Kynurenine Pathway. Fanni A. Boros, et al. Front Immunol. 2019;10:2570. PMC6851023, F3
Pathway figure: Effects on IDO activity on immune responses
